Graphical representation of the proposed model
Non-Excitatory Amino Acids, Melatonin, and Free Radicals: Examining the Role in Stroke and Aging. Victoria Jiménez Carretero, et al. Antioxidants (Basel). 2023 Oct;12(10). PMC10603966, F4

Graphical representation of the proposed model. (1) During hypoxia, adenosine release inhibits glutamatergic transmission via its A1 receptors. (2) Uptake of non-excitatory amino acids by glial cells (via transporters such as those of the N-system and ASCT2) leads to an increase in cell volume. The activation of volume-regulated anion channels (VRAC) releases excitotoxins (such as glutamate, aspartate, and D-serine) into the already reduced extracellular space. This glutamate is in addition to glutamate released by other pathways during ischemia (synaptic glutamate, reversal of its transporters, etc.). (3) Glutamate and D-serine released into the reduced interstitial space leads to a progressive increase in their extracellular concentration and the activation of NMDA receptors, triggering excitotoxicity phenomena that result in increased cell volume and dendritic beading. Glu: glutamate, Gln: glutamine, D-Ser: D-serine, AA: other amino acids. Image designed with BioRender.com.
